CALCA (calcitonin-related polypeptide alpha)
Signalling relations curated in SPIKE. Organism: Homo sapiens.

- Interacts with: CALCRL (Y2H) [PMID 17145710]; ATP2B4 (IP) [PMID 17689535]; ATP2B2 (IP) [PMID 17689535]; BBS1 (Y2H) [PMID 18000879]